# 4-galactosyl-N-acetylglucosaminide 3-alpha-L-fucosyltransferase FUT6 (gene FUT6, UniProt Q9GKU6, HMDBP14433); also called Fucosyltransferase 6, Fucosyltransferase VI, Galactoside 3-L-fucosyltransferase, Fuc-TVI, FucT-VI

Organism: Pongo pygmaeus
EC: 2.4.1.152
Specific function: Catalyzes the transfer of L-fucose, from a guanosine diphosphate-beta-L-fucose, to the N-acetyl glucosamine (GlcNAc) of a distal alpha2,3 sialylated lactosamine unit of a glycoprotein- or glycolipid-linked sialopolylactosamines chain or of a distal or internal lactosamine unit of a neutral glycoprotein- or glycolipid-linked polylactosamines chain through an alpha-1,3 glycosidic linkage and participates in surface expression of the sialyl Lewis X (sLe(x)), Lewis X (Le(x)) and non sialylated VIM2 determinants. Moreover transfers fucose to H-type 2 (Fucalpha1-2Galbeta1-4GlcNAc) chain acceptor substrates and participates to difucosylated sialyl Lewis x determinants. Also fucosylates a polylactosamine substrate having a 6 sulfate modification at the GlcNAc moiety and gives rise to sialyl and non-sialyl 6-sulfo lewis X. Does not have activity towards type 1 ((Galbeta1-3GlcNAc)) and H-type 1 chain (Fucalpha1-2Galbeta1-3GlcNAc) acceptors substrates.
Domains: Glyco_transf_10 (PF00852), Glyco_tran_10_N (PF17039)

## Pathways
protein glycosylation

## Gene Ontology
Biological process: N-glycan fucosylation; protein glycosylation
Cellular component: Golgi cisterna membrane; extracellular region; Golgi apparatus; integral to membrane
Molecular function: 4-galactosyl-N-acetylglucosaminide 3-alpha-L-fucosyltransferase activity

## References
PMID 11404338